Schematic diagram showing plausible mode of action of curcumin in protecting HT22 cells and cellular response during hypoxic stress in vitro
Curcumin abates hypoxia-induced oxidative stress based-ER stress-mediated cell death in mouse hippocampal cells (HT22) by controlling Prdx6 and NF-κB regulation. Bhavana Chhunchha, et al. Am J Physiol Cell Physiol. 2013 Apr 1;304(7):C636-C655. PMC3625714, F13

Schematic diagram showing plausible mode of action of curcumin in protecting HT22 cells and cellular response during hypoxic stress in vitro. Hypoxia-driven ROS generation evokes oxidative stress and reduced expression Prdx6 that leads to ER stress. In the cellular redox environment, cytoplasmic IκBα is phosphorylated and degraded. NF-κB translocates to the nucleus and binds to Prdx6 gene promoter, which leads repression of Prdx6 gene transcription. In HT22 cells, curcumin inhibits NF-κB signaling pathway and relieves Prdx6 transcription that in turn blocks feed-forward deleterious signaling due to cellular abundance of Prdx6.

Candidate Homo sapiens genes, from OCR of the figure and alias matching: NFKBIA, PRDX6, NFKB1
